Sumo1 (MGI:MGI:1197010)
Organism: Mus musculus
Type: Gene Ontology causal activity model

Annotated activities:
- Sumo1 acts causally upstream of or within protein sumoylation [mutant phenotype: PMID 19033381]
- Sumo1 acts causally upstream of or within PML body organization [mutant phenotype: PMID 19033381]
- Sumo1 acts causally upstream of or within protein localization to nuclear pore (primary input Rangap1) [mutant phenotype: PMID 19033381]
- Sumo1 acts causally upstream of or within regulation of DNA-templated transcription [direct assay: PMID 15767674]
- Sumo1 has protein binding; input Casp8ap2 [physical interaction: PMID 11591653]
- Sumo1 has transcription factor binding; input Ikzf1 [physical interaction: PMID 15767674]
- Sumo1 has transcription factor binding; input Ikzf3 [physical interaction: PMID 15767674]
Other statements:
- Sumo1 (located in PML body) [author statement supported by traceable reference: PMID 14555234]
- Sumo1 (located in XY body (part of spermatocyte; existence starts and ends during pachytene)) [direct assay: PMID 25634095]
- Sumo1 (located in nucleus) [direct assay: PMID 15767674]